Organism: Homo sapiens
Source: miRTarBase
Content: experimentally tested microRNA to target interactions; genes are those of the organism named

Repressed targets with strong evidence (2):
- RUNX2 (RUNX family transcription factor 2): Luciferase reporter assay, Mass spectrometry; PMID 28035362
- TP53 (tumor protein p53): Luciferase reporter assay, Western blotting, qRT-PCR, Immunoprecipitaion (IP) (site ACATTCCCAAACATC); PMID 34867391

Weak evidence from CLASH, PMID 23622248 (4):
- LRP6 (LDL receptor related protein 6)
- TGFBRAP1 (transforming growth factor beta receptor associated protein 1)
- CDC14A (cell division cycle 14A)
- AGO1 (argonaute RISC component 1)

Weak evidence from HITS-CLIP, PMID 23824327 (3):
- FBXO21 (F-box protein 21)
- GPC4 (glypican 4)
- TMCO1 (transmembrane and coiled-coil domains 1)

Weak evidence from PAR-CLIP, PMID 20371350 (1):
BTF3L4

Weak evidence from PAR-CLIP, PMID 21572407 (5):
- ARSJ (arylsulfatase family member J)
- CBX4 (chromobox 4)
- CRNKL1 (crooked neck pre-mRNA splicing factor 1)
- PHLPP2 (PH domain and leucine rich repeat protein phosphatase 2)
- TARBP2 (TARBP2 subunit of RISC loading complex)

Weak evidence from PAR-CLIP, PMID 22100165 (2):
- LRAT (lecithin retinol acyltransferase)
- RAB3IP (RAB3A interacting protein)

Weak evidence from PAR-CLIP, PMID 22291592 (1):
- AKR1B10 (aldo-keto reductase family 1 member B10)

Weak evidence from PAR-CLIP, PMID 23446348 (6):
JMY, MMP16, PURA, SINHCAF, TRIM13, ZNF273

Weak evidence from PAR-CLIP, PMID 23592263 (3):
- REPIN1 (replication initiator 1)
- RBFOX2 (RNA binding fox-1 homolog 2)
- ABT1 (activator of basal transcription 1)

Weak evidence from PAR-CLIP, PMID 24398324 (1):
- CREBBP (CREB binding lysine acetyltransferase)

Weak evidence from PAR-CLIP, PMID 26701625 (2):
COX6C, KLHL8

Weak evidence from PAR-CLIP, PMID 27292025 (1):
PF4

microRNA: hsa-miR-628-3p
